TAS2R5 (Homo sapiens): relations recorded in Comparative Toxicogenomics Database

TAS2R5 is affected by aristolochic acid A [PMID 33212167]; benzo[a]pyrene [PMID 22316170]; crocidolite asbestos [PMID 17331233]; hydralazine [PMID 17183730]; paracetamol [PMID 29067470]; propanal [PMID 26079696]; valproic acid [PMID 17183730].